Tlr8: innate immunity interactions
Curated in InnateDB. Organism: Mus musculus.

Aire interacts with Tlr8 (transcriptional regulation; Tlr8 dna). chromatin immunoprecipitation assay, macrophage, ascites, PMID 21628060
Cd14 interacts with Tlr8 (physical association). tandem affinity purification, macrophage, ascites, PMID 21078886
Unc93b1 interacts with Tlr8 (physical association). anti tag coimmunoprecipitation, dendritic cell, bone marrow, PMID 19451267